Lipid IV(A) biosynthesis in Neisseria gonorrhoeae (strain ATCC 700825 / FA 1090)

Class: Glycolipid biosynthesis

Sub-pathway: lipid IV(A) from (3R)-3-hydroxytetradecanoyl-[acyl-carrier-protein] and UDP-N-acetyl-alpha-D-glucosamine
Step 1 of 6: Acyl-[acyl-carrier-protein]--UDP-N-acetylglucosamine O-acyltransferase, gene lpxA (NGO_1806), UniProt Q5F5W3, EC 2.3.1.129
  a (3R)-hydroxyacyl-[ACP] + UDP-N-acetyl-alpha-D-glucosamine = a UDP-3-O-[(3R)-3-hydroxyacyl]-N-acetyl-alpha-D-glucosamine + holo-[ACP] [RHEA:67812]
  Location: Cytoplasm
  Function: Involved in the biosynthesis of lipid A, a phosphorylated glycolipid that anchors the lipopolysaccharide to the outer membrane of the cell.
  Evidence for the pathway: by sequence model
Step 2 of 6: UDP-3-O-acyl-N-acetylglucosamine deacetylase, gene lpxC (NGO_2065), UniProt Q5F569, EC 3.5.1.108
  a UDP-3-O-[(3R)-3-hydroxyacyl]-N-acetyl-alpha-D-glucosamine + H2O = a UDP-3-O-[(3R)-3-hydroxyacyl]-alpha-D-glucosamine + acetate [RHEA:67816]
  Cofactors: Zn(2+)
  Function: Catalyzes the hydrolysis of UDP-3-O-myristoyl-N-acetylglucosamine to form UDP-3-O-myristoylglucosamine and acetate, the committed step in lipid A biosynthesis.
  Evidence for the pathway: by sequence model
Step 4 of 6: UDP-2,3-diacylglucosamine hydrolase, gene lpxH (NGO_1448), UniProt Q5F6U7, EC 3.6.1.54
  UDP-2-N,3-O-bis[(3R)-3-hydroxytetradecanoyl]-alpha-D-glucosamine + H2O = 2-N,3-O-bis[(3R)-3-hydroxytetradecanoyl]-alpha-D-glucosaminyl 1-phosphate + UMP + 2 H(+) [RHEA:25213]
  Cofactors: Mn(2+)
  Location: Cell inner membrane; Peripheral membrane protein; Cytoplasmic side
  Evidence for the pathway: by sequence model
Step 6 of 6: Tetraacyldisaccharide 4'-kinase, gene lpxK (NGO_0242), UniProt Q5F9Z2, EC 2.7.1.130
  a lipid A disaccharide + ATP = a lipid IVA + ADP + H(+) [RHEA:67840]
  Evidence for the pathway: by sequence model
